Dianteisoheptadecanoylphosphatidylserine (cpd15690) in ModelSEED biochemistry

formula C40H76NO10P, charge -2, mass 761.0

Formed in:
- L-Serine + CDP-1,2-dianteisoheptadecanoylglycerol <=> CMP + 2 H+ + Dianteisoheptadecanoylphosphatidylserine (rxn10227, EC 2.7.8.8)
Consumed in:
- 2 H+ + Dianteisoheptadecanoylphosphatidylserine <=> CO2 + Dianteisoheptadecanoylphosphatidylethanolamine (rxn10233, EC 4.1.1.65)